# CFDP1 (chromatin remodeling protein CFDP1)

Organism: Homo sapiens
Source: CollecTRI2
Regulator class: candidate transcription cofactor
Content: signed links from curated resources and from text mining of abstracts (ExTRI2); counts in brackets are statements of an increase or a decrease

Activated targets (6):
- DNAH8 (dynein axonemal heavy chain 8): ExTRI2 (2 up, 0 down); PMID 28973436
- GATA3 (GATA binding protein 3): ExTRI2; PMID 36425957
- FN1 (fibronectin 1): ExTRI2; PMID 12153613
- CDK1 (cyclin dependent kinase 1): ExTRI2; PMID 9268291
- HAND2 (heart and neural crest derivatives expressed 2): ExTRI2; PMID 36425957
- PHOX2B (paired like homeobox 2B): ExTRI2; PMID 36425957

Targets with no sign in the literature, given a positive sign by the database's default rules (1):
- PTEN (phosphatase and tensin homolog): ExTRI2; PMID 35861040
